Rapsn (MGI:MGI:99422)
Organism: Mus musculus
Type: Gene Ontology causal activity model

Annotated activities:
- Rapsn has acetylcholine receptor binding [GO_REF:0000008]
- Rapsn has acetylcholine receptor binding; input Chrna9 [PMID 18420419]
- Rapsn acts causally upstream of or within positive regulation of neuron apoptotic process (occurs in cranial ganglion) [PMID 11312299]
- Rapsn acts causally upstream of or within synaptic transmission, cholinergic [GO_REF:0000008]
Other statements:
- Rapsn (located in Golgi apparatus) [PMID 12388596]
- Rapsn (located in membrane) [PMID 20053883]
- Rapsn (located in neuromuscular junction (part of cell of skeletal muscle; part of hindlimb)) [PMID 17119023]
- Rapsn (located in neuromuscular junction (part of intercostal muscle)) [PMID 8416841]
- Rapsn (located in neuromuscular junction) [PMID 20053883]
- Rapsn (located in plasma membrane) [PMID 12388596]
- Rapsn (located in synapse) [PMID 20053883]